A lipid-related gene of Rattus norvegicus (LIPID MAPS Proteome Database).

EC Number: 3.1.6.2
Summary: enzyme that converts sulfated precursors to estrogen during pregnancy [RGD, Feb 2006]
Catalytic Activity: 3-beta-hydroxyandrost-5-en-17-one 3-sulfate + H(2)O = 3-beta-hydroxyandrost-5-en-17-one + sulfate.
Cofactor: Name=Ca(2+); Xref=ChEBI:CHEBI:29108; Evidence= ; Note=Binds 1 Ca(2+) ion per subunit. ;
Function: Conversion of sulfated steroid precursors to estrogens during pregnancy.
Ptm: The conversion to 3-oxoalanine (also known as C- formylglycine, FGly), of a serine or cysteine residue in prokaryotes and of a cysteine residue in eukaryotes, is critical for catalytic activity
Similarity: Belongs to the sulfatase family
Subcellular Location: Microsome membrane; Multi-pass membrane protein. Endoplasmic reticulum membrane ; Multi-pass membrane protein . Note=The sequence shows several membrane-spanning domains that could serve to anchor the protein in the microsomal membrane.
Subunit: Homodimer.
KEGG pathways: Steroid hormone biosynthesis
Reactome pathways: Glycosphingolipid metabolism; Metabolism; Metabolism of lipids and lipoproteins; Metabolism of proteins; Post-translational protein modification; PTM: gamma carboxylation, hypusine formation and arylsulfatase activation; Sphingolipid metabolism; The activation of arylsulfatases
GO function: metal ion binding (IEA); steryl-sulfatase activity (IDA)
GO process: female pregnancy (IEA); learning or memory (IMP); positive regulation of cell proliferation (IMP); response to estrogen (IDA); response to organic cyclic compound (IDA); response to peptide hormone (IDA); response to pH (IDA); skin development (IEP); steroid metabolic process (IEA)
GO component: endoplasmic reticulum membrane (IDA); integral component of membrane (IDA); intracellular membrane-bounded organelle (IDA); nuclear envelope (IDA)
Domains: Alkaline phosphatase-like, alpha/beta/alpha; Alkaline-phosphatase-like, core domain; Sulfatase; Sulfatase, conserved site

Together, these records describe Sts, steroid sulfatase (microsomal), isozyme S (Rattus norvegicus).